# Fetal liver
Organism: Homo sapiens
Source: UniProt tissue, tissue

Members (203):
1. ACKR1, ACKR2, ACP4, ACTR3C, ADAM10, ADAMTS15, ADAMTS17, ADGRE2, AGMAT, AIRE, AKNA, ALDH8A1, ANKRD49, ANO5, ANO6, APOBEC3H, APOL3, ASXL1, ATRN, AURKB, BARX1, BCL2L12, BPIFB2, C17orf99, CACNA2D4, CCDC22, CCL23, CCR6, CCRL2, CD163L1, CD177, CD5L, CDC45, CDHR5, CDS1, CENPK, CENPU, CFAP96, CHODL, CLCF1, CLEC11A, CMIP, CMKLR1, CNIH1, COL20A1, COL4A3, CR1L, CRADD, CYP3A43, CYP3A7
2. DLGAP5, DLK1, DLX4, DNMT3B, DOK2, DYRK3, EDA, EHMT2, FADS1, FAM20B, FBN3, FILIP1, FOLH1, FZD2, FZD9, GALNT14, GFI1B, GMEB2, GPC6, GSTZ1, HJV, HPGDS, HPR, HPSE, HRH4, IFIT3, IGF2BP1, IGF2BP2, IGF2BP3, IGSF1, IGSF6, IL18RAP, IL1RAPL1, ITGA11, JAML, KIF12, KIF4A, KIFBP, KISS1R, KLF1, KLK14, KLRF1, KMT2C, KNL1, LEPR, LIN28B, LPXN, LRRC25, LRRC3, LST1
3. LTF, LY6G6D, MAP2K7, MEIS1, MGST2, MID1, MKRN2, MLLT3, MMACHC, MOB1A, MOB1B, MPZL1, MSRB2, NAGS, NBPF14, NEU2, NFE4, NLRC4, NOTCH4, NPLOC4, NT5C3A, NUCKS1, NUDC, NUP50, OPTC, OSBP2, OTOGL, OTUD7B, P4HA3, PDLIM7, PGLYRP2, PHLDA2, PLAC8, POFUT2, PPM1D, PRELID1, PROM1, PTH2, PXYLP1, PYHIN1, RBMS3, RBP1, RBP5, RDH11, RDH16, RELT, RFPL1, RFPL2, RGS18, RILP
4. RTP3, RTRAF, S1PR4, SCD, SH3BP5, SIGLEC14, SIGLEC16, SIGLEC9, SLC22A16, SLC22A4, SLC22A7, SLC30A10, SLC39A14, SLC39A5, SLC3A2, SLC46A2, SLC6A19, SLC7A5, SLC7A8, SLCO1B1, SLITRK6, SMAD6, SOCS3, SPIC, SSBP3, SSTR1, SSX2IP, ST8SIA3, STK11, STK33, STMN1, TAAR6, TAC4, TENM2, TLK2, TLR2, TMPO, TNFRSF21, TNFSF13B, TNIP3, TNKS2, TOP1MT, TP53, UFD1, UNC80, UTP20, VPREB3, VRK1, VRK2, XG
5. ZBTB20, ZNF268, ZNF521